Caption: a.Catechin biosynthetic pathways in Camellia sinensis.F3′H and F3′5′H are two key enzymes controlling the hydroxylation of naringenin and dihydrokaempferol at either the 3′ position or at both the 3′ and 5′ positions in the B ring. Abbreviations of enzymes are as follows: CHS, chalcone synthase (EC 2.3.1.74); CHI, chalcone isomerase (EC 5.5.1.6); F3H, flavanone 3-hydroxylase (EC 1.14.11.9); F3′,5′H, flavonoid 3′,5′-hydroxylase (EC 1.14.13.88); F3′H, flavonoid 3′-hydroxylase (EC 1.14.13.21); FLS, flavonol synthase (EC 1.14.11.23); DFR, dihydroflavanol 4-reductase (EC 1.1.1.219); ANS, anthocyanidin synthase (EC 1.14.11.19); ANR, anthocyanidin reductase (EC 1.3.1.77); LAR, leucocyanidin reductase (EC 1.17.1.3); FGS, flavan-3-ol gallate synthase (EC number not assigned). b. Chromatogram of tea samples from Longjing43 and Zhonghuang2 under control. Peak 1, EGC; 2, C; 3, Caffeine; 4, EC; 5,EGCG; 6,ECG. Zhonghuang2 had higher EGCG content and Longjing43 had higher ECG content.
Paper: Transcriptome Analysis Reveals Key Flavonoid 3′-Hydroxylase and Flavonoid 3′,5′-Hydroxylase Genes in Affecting the Ratio of Dihydroxylated to Trihydroxylated Catechins in Camellia sinensis . Kang Wei, et al. PLoS One. 2015;10(9):e0137925. PMC4569414, F1
Pathway figure: Transcriptome Analysis Reveals Key Flavonoid 3′-Hydroxylase and Flavonoid 3′,5′-Hydroxylase Genes in Affecting the Ratio of Dihydroxylated to Trihydroxylated Catechins in Camellia sinensis
